Pathway figure: Impact of the microbiota-immune-ISC axis, early-life microbiota, and maternal microbiota on ISCs
Paper: Microbial regulation of intestinal stem cell function: implications for alleviating intestinal injury of weaned piglets. Bo Song, et al. NPJ Biofilms Microbiomes. 2026;12(NA). PMC13223226, F3
Candidate Homo sapiens genes, from OCR of the figure and alias matching: IL33, LTBR, AHR, ST2, PDGFRA, WNT6, TNF, FRZB, BMP4, BMP5, IL13, STAT3, CTNNB1, MTOR

Caption: The microbiota indirectly shapes ISC behavior by modulating immune cell function (e.g., ILCs, macrophages, γδ T cells) and cytokine production (e.g., IL-22, IL-13), forming a complex microbiota-immune-ISC axis. Early gut microbiota critically program ISC function and epithelial homeostasis through epigenetic and stromal cell pathways within a narrow developmental window, with lasting effects that cannot be fully restored by later microbial colonization. Maternal probiotics supplementation during pregnancy enhances offspring ISC function and development through microbiota-derived metabolites that activate the mTOR signaling pathway, with effects being specific and independent of postnatal factors. Created with BioRender.com
